n-decyl alcohol
Rattus norvegicus, Comparative Toxicogenomics Database, MeSH C029383

Interactions in context:
- [AKR1B8 protein co-treated with NADP] affects the oxidation of n-decyl alcohol (PMID 18845131)
